ASIC2 (Homo sapiens): relations recorded in Comparative Toxicogenomics Database
Pathway Commons computed the links between genes from records about chemicals. Many just mean that two genes share a chemical or a treatment in the cited papers.

ASIC2 has its expression controlled by NOG [PMID 27188386].
ASIC2 is affected by 4,4'-sulfonyldiphenol [PMID 31601247]; Arsenic [PMID 25304211]; CGP 52608 [PMID 28238834]; N(alpha)-methyl-L-tryptophan [PMID 31054353]; aflatoxin B1 [PMID 27153756, 30157460]; all-trans-retinoic acid [PMID 21934132]; arsenite(3-) [PMID 23974009]; benzo[a]pyrene [PMID 27901495, 30157460]; benzo[e]pyrene [PMID 30157460]; bisphenol A [PMID 28505145, 31601247]; disodium selenite [PMID 18175754]; dorsomorphin [PMID 27188386]; folic acid [PMID 21867686]; fulvestrant [PMID 31601247]; methapyrilene [PMID 30157460]; methotrexate [PMID 24449571]; phenylmercury acetate [PMID 26272509, 27188386]; silicon dioxide [PMID 25895662]; sodium arsenite [PMID 34032870]; triclosan [PMID 30510588].
ASIC2 is in a complex with RORA.